Organism: Homo sapiens
Source: CORUM
Cell line: HEK293 cells
Purification: protein complementation assay; electrophoretic mobility shift assay
Reference: PMID 18362166

Subunits (3):
- RXRA (retinoid X receptor alpha): Retinoic acid receptor RXR-alpha
- VDR (vitamin D receptor): Vitamin D3 receptor
- NCOR1 (nuclear receptor corepressor 1): Nuclear receptor corepressor 1

Complex: NCOR1-RXRA-VDR complex
The RXRA-VDR heterodimer recruits NCOR1 and NCOR2 strictly in a VDR agonist-dependent manner. Binding of an agonist to VDR allows its partner receptor, RXRA, to bind the corepressors. The RXRA ligand has the opposite effect and induces corepressor release from the heterodimer.
Synonyms: NCOR-RXRA-VDR complex
Functions: nucleus; regulation of DNA-templated transcription; cellular response to retinoic acid; cellular response to vitamin D
Drugs: Using one-hybrid experiments in HEK293 cells, it was shown that vitamin D3 increases formation and activity of the NCOR1-RXRA-VDR complex (PMID: 18362166). Using electrophoretic mobility shift experiments, it was shown that alitretinoin (9-cis-retinoic acid) increases dissociation of the NCOR1-RXRA-VDR complex (PMID: 18362166).
